TMEM11: pathway-derived functional interactions
Reactome functional interaction network. Organism: Homo sapiens.

- TMEM11 is functionally linked, without direction, to [same complex, shared input] APOO, APOOL, CHCHD3, CHCHD6, DNAJC11, HSPA9, IMMT, MICOS10, MICOS13, MTX1, MTX2, SAMM50.